neotame
Homo sapiens, Comparative Toxicogenomics Database, MeSH C404525

Neotame binds to protein:
- TAS1R2 (PMID 15353592)

Interactions in context:
- neotame binds to and results in increased activity of TAS1R2 protein (PMID 20173092)
- neotame binds to [TAS1R2 protein binds to TAS1R3 protein] (PMID 17168764)
- neotame results in increased activity of [TAS1R2 protein binds to TAS1R3 protein] (PMID 20173092)
